Compound: N-Feruloylglycine
KEGG compound C02564
Also called: N-[3-(4-Hydroxy-3-methoxyphenyl)-1-oxo-2-propen-1-yl]glycine

Properties:
  Formula: C12H13NO5
  Exact mass: 251.0794
  Mol weight: 251.23

Reactions:
  N-Feruloylglycine + H2O <=> Ferulate + Glycine (R03579, EC 3.5.1.71)

Cross-references:
  PubChem: 5562
  NIKKAJI: J2.607.945D
